Histological chorioamnionitis shapes the neonatal transcriptomic immune response
Histological chorioamnionitis shapes the neonatal transcriptomic immune response. Jörn-Hendrik Weitkamp, et al. Early Hum Dev. ;98:1-6. PMC4947555, Figure 3

Ingenuity Pathway Analysis™ was used to examine expression of 488 significant genes from neonates with and without histologic chorioamnionitis exposure. GATA1, miR-155, SPL1 emerged as the most critical regulatory effect network with a consistency score of 8.1.

Candidate Homo sapiens genes, from OCR of the figure and alias matching: SPI1, PIM2, FOXO3, CEBPE, ANXA2
